# TPP regulon

Organism: Oceanobacter sp. RED65
Source: RegPrecise 3
Regulator type: RNA regulatory element
Size: 8 genes in 2 operons
Method: comparative genomics reconstruction; positions are relative to the first gene's start codon

Regulated operons:
- omp_thi-HCH_01843-pnuT-thiK. Element: AATTATCCAGGGGGA... at -185 (score 72.8). Genes: omp_thi (RED65_08869): Predicted thiamin-specific outer membrane transporter, TonB-dependent; HCH_01843 (RED65_08874): hypothetical protein; pnuT (RED65_08879): Predicted thiamin transporter PnuT; thiK (RED65_08884): Predicted thiamine kinase, aminoglycoside phosphotransferase family.
- thiC-thiO-thiS-thiG. Element: ACATTAGCTCACGGG... at -304 (score 64.8). Genes: thiC (RED65_02148): Thiamin biosynthesis protein ThiC; thiO (RED65_02143): Glycine oxidase ThiO (EC 1.4.3.19); thiS (RED65_02138): Sulfur carrier protein ThiS; thiG (RED65_02133): Thiazole biosynthesis protein ThiG.

Biological process: Thiamine biosynthesis
Effector: Thiamine pyrophosphate
Regulator family: RF00059
Regulog: TPP - Oceanospirillales/Alteromonadales
